LGALS4: innate immunity interactions
Curated in InnateDB. Organism: Homo sapiens.

LGALS4 interacts with Cdkn1b (physical association). pull down, PMID 17403142